Tnfaip3 (MGI:MGI:1196377)
GO-CAM causal activity model. Organism: Mus musculus.

Annotated activities:
- Tnfaip3 acts causally upstream of or within negative regulation of interleukin-1 beta production [sequence orthology: PMID 28094437]
- Tnfaip3 acts causally upstream of or within establishment of protein localization to vacuole [direct assay: PMID 18952128]
- Tnfaip3 acts causally upstream of or within protein K63-linked deubiquitination (occurs in macrophage) [direct assay: PMID 24012418]
- Tnfaip3 acts causally upstream of or within positive regulation of protein catabolic process [direct assay: PMID 18952128]
- Tnfaip3 has protein binding; input Tnip2 [physical interaction: PMID 11390377]
Other statements:
- Tnfaip3 (located in cytoplasm) [direct assay: PMID 10385526]